BioModels MODEL1102210001: Telesco2011_HER3-ErbB3-RTK_SignalingNetwork

Publication: PMID 21509365

This model is from the article:
A multiscale modeling approach to investigate molecular mechanisms of pseudokinase activation and drug resistance in the HER3/ErbB3 receptor tyrosine kinase signaling network.
Telesco SE, Shih AJ, Jia F, Radhakrishnan R. Mol Biosyst. 2011 Jun;7(6):2066-80. 21509365 ,
Abstract:
Multiscale modeling provides a powerful and quantitative platform for investigating the complexity inherent in intracellular signaling pathways and rationalizing the effects of molecular perturbations on downstream signaling events and ultimately, on the cell phenotype. Here we describe the application of a multiscale modeling scheme to the HER3/ErbB3 receptor tyrosine kinase (RTK) signaling network, which regulates critical cellular processes including proliferation, migration and differentiation. The HER3 kinase is a topic of current interest and investigation, as it has been implicated in mechanisms of resistance to tyrosine kinase inhibition (TKI) of EGFR and HER2 in the treatment of many human malignancies. Moreover, the commonly regarded status of HER3 as a catalytically inactive 'pseudokinase' has recently been challenged by our previous study, which demonstrated robust residual kinase activity for HER3. Through our multiscale model, we investigate the most significant molecular interactions that contribute to potential mechanisms of HER3 activity and the physiological relevance of this activity to mechanisms of drug resistance in an ErbB-driven tumor cell in silico. The results of our molecular-scale simulations support the characterization of HER3 as a weakly active kinase that, in contrast to its fully-active ErbB family members, depends upon a unique hydrophobic interface to coordinate the alignment of specific catalytic residues required for its activity. Translating our molecular simulation results of the uniquely active behavior of the HER3 kinase into a physiologically relevant environment, our HER3 signaling model demonstrates that even a weak level of HER3 activity may be sufficient to induce AKT signaling and TKI resistance in the context of an ErbB signaling-dependent tumor cell, and therefore therapeutic targeting of HER3 may represent a superior treatment strategy for specific ErbB-driven cancers.
Note:
This model is an extension of the model published by Schoeberl et al., 2009 [PMID:19567914]


Species
- Her3: initial 33000
- Her3_Nrg: initial 0
- Nrg: initial 5e+07
- Her3_2: initial 0
- Her3_2_Nrg: initial 0
- Her2: initial 41000
- pHer3_Nrg: initial 0
- pHer2: initial 0
- pHer3_2_Nrg: initial 0
- Egfr: initial 178000
- Her3_1_Nrg: initial 0
- pHer3_1_Nrg: initial 0
- pHer2_2: initial 0
- Her3_1: initial 0
- Her1_2: initial 0
- Her1_1: initial 0
- Her2_2: initial 0
- phtase: initial 500000
- pHer3_2_Nrg_phtase: initial 0
- pHer3_1_Nrg_phtase: initial 0
- pHer2_2_phtase: initial 0
- Pi3k: initial 800000
- pHer3_2_Nrg_Pi3k: initial 0
- pHer3_1_Nrg_Pi3k: initial 0
- pHer2_2_Pi3k: initial 0
- Pip2: initial 700000
- pHer3_2_Nrg_Pi3k_Pip2: initial 0
- pHer3_1_Nrg_Pi3k_Pip2: initial 0
- pHer2_2_Pi3k_Pip2: initial 0
- Pip3: initial 0
- Pten: initial 350000
- Pip3_Pten: initial 0
- Akt: initial 900000
- Pip3_Akt: initial 0
- Pdk1: initial 9.5e+06
- Pip3_Akt_Pdk1: initial 0
- Pip3_Pdk1: initial 0
- pAkt: initial 0
- Pip3_pAkt: initial 0
- Pip3_pAkt_Pdk1: initial 0
- ppAkt: initial 0
- PP2A: initial 4000
- ppAkt_PP2A: initial 0
- pAkt_PP2A: initial 0
- PP2Aoff: initial 64000
- ppAkt_PP2Aoff: initial 0
- iHer3_Nrg: initial 0
- iHer3_1_Nrg: initial 0
- iNrg: initial 0
- iHer3: initial 0
- iHer3_2: initial 0
- iHer3_2_Nrg: initial 0
- iHer2: initial 0
- iEgfr: initial 0
- iHer3_1: initial 0
- iHer2_1: initial 0
- iEgfr_Egfr: initial 0
- iHer2_2: initial 0
- ipHer3_Nrg: initial 0
- ipHer2: initial 0
- ipHer3_2_Nrg: initial 0
- ipHer3_2_Nrg_phtase: initial 0
- ipHer3_2_Nrg_Pi3k: initial 0
- ipHer3_2_Nrg_Pi3k_Pip2: initial 0
- ipHer3_1_Nrg: initial 0
- ipHer3_1_Nrg_phtase: initial 0
- ipHer3_1_Nrg_Pi3k: initial 0
- ipHer3_1_Nrg_Pi3k_Pip2: initial 0
- ipHer2_2: initial 0
- ipHer2_2_phtase: initial 0
- ipHer2_2_Pi3k: initial 0
- ipHer2_2_Pi3k_Pip2: initial 0
- dNrg: initial 0
- dHer3_Nrg: initial 0
- dpHer3_Nrg: initial 0
- dpHer2: initial 0
- dHer3_2_Nrg: initial 0
- dpHer3_2_Nrg: initial 0
- dpHer3_2_Nrg_phtase: initial 0
- dpHer3_2_Nrg_Pi3k: initial 0
- dpHer3_2_Nrg_Pi3k_Pip2: initial 0
- dpHer2_2: initial 0
- dpHer2_2_phtase: initial 0
- dpHer2_2_Pi3k: initial 0
- dpHer2_2_Pi3k_Pip2: initial 0
- dHer3_1_Nrg: initial 0
- dpHer3_1_Nrg: initial 0
- dpHer3_1_Nrg_phtase: initial 0
- dpHer3_1_Nrg_Pi3k: initial 0
- dpHer3_1_Nrg_Pi3k_Pip2: initial 0
- Her3_3: initial 0
- Her3_3_Nrg: initial 0
- pHer3_3_Nrg: initial 0
- pHer3_3_Nrg_phtase: initial 0
- pHer3_3_Nrg_Pi3k: initial 0
- pHer3_3_Nrg_Pi3k_Pip2: initial 0
- iHer3_3_Nrg: initial 0
- ipHer3_3_Nrg: initial 0
- ipHer3_3_Nrg_phtase: initial 0
- ipHer3_3_Nrg_Pi3k: initial 0
- ipHer3_3_Nrg_Pi3k_Pip2: initial 0
- dHer3_3_Nrg: initial 0
- dpHer3_3_Nrg: initial 0
- dpHer3_3_Nrg_phtase: initial 0
- dpHer3_3_Nrg_Pi3k: initial 0
- dpHer3_3_Nrg_Pi3k_Pip2: initial 0
- lap_Egfr: initial 0
- lap_Her2: initial 0
- lap_Egfr_Egfr: initial 0
- lap_Egfr_Her2: initial 0
- lap_Egfr_Her3: initial 0
- lap_Her2_2: initial 0
- lap_Her2_3: initial 0
- lap_lap_Egfr_Egfr: initial 0
- lap_lap_Egfr_Her2: initial 0
- lap_lap_Her2_Her2: initial 0
- lap_Nrg_Her2_3: initial 0
- lap_Nrg_Her3_1: initial 0
- lap: initial 0

Reactions
1. R1: Nrg + Her3 <=> Her3_Nrg
   rate = kf1 * Nrg * Her3 - kr1 * Her3_Nrg
2. R2: Nrg + Her3_2 <=> Her3_2_Nrg
   rate = kf2 * Nrg * Her3_2 - kr2 * Her3_2_Nrg
3. R7: Her3_Nrg + Her2 <=> Her3_2_Nrg
   rate = kf7 * Her3_Nrg * Her2 - kr7 * Her3_2_Nrg
4. R8: pHer3_Nrg + pHer2 <=> pHer3_2_Nrg
   rate = kf7 * pHer3_Nrg * pHer2 - kr7 * pHer3_2_Nrg
5. R9: pHer3_Nrg + Her2 => pHer3_2_Nrg
   rate = kf7 * pHer3_Nrg * Her2
6. R10: Her3_Nrg + Egfr <=> Her3_1_Nrg
   rate = kf10 * Her3_Nrg * Egfr - kr7 * Her3_1_Nrg
7. R11: pHer3_Nrg + Egfr <=> pHer3_1_Nrg
   rate = kf10 * pHer3_Nrg * Egfr - kr7 * pHer3_1_Nrg
8. R12: pHer2 + Her2 => pHer2_2
   rate = kf12 * pHer2 * Her2
9. R13: 2 pHer2 <=> pHer2_2
   rate = kf12 * pHer2 * pHer2 - kr12 * pHer2_2
10. R25: Her3 + Her2 <=> Her3_2
   rate = kf12 * Her3 * Her2 - kr12 * Her3_2
11. R26: Her3 + Egfr <=> Her3_1
   rate = kf12 * Her3 * Egfr - kr12 * Her3_1
12. R27: Egfr + Her2 <=> Her1_2
   rate = kf12 * Egfr * Her2 - kr12 * Her1_2
13. R28: 2 Egfr <=> Her1_1
   rate = kf12 * Egfr * Egfr - kr12 * Her1_1
14. R29: 2 Her2 <=> Her2_2
   rate = kf12 * Her2 * Her2 - kr12 * Her2_2
15. R30: Her3_2_Nrg => pHer3_2_Nrg
   rate = kf30 * Her3_2_Nrg
16. R31: Her3_1_Nrg => pHer3_1_Nrg
   rate = kf30 * Her3_1_Nrg
17. R36: pHer3_Nrg => Her3 + Nrg
   rate = kr1 * pHer3_Nrg
18. R38: pHer3_2_Nrg + phtase <=> pHer3_2_Nrg_phtase
   rate = kf38 * pHer3_2_Nrg * phtase - kr38 * pHer3_2_Nrg_phtase
19. R39: pHer3_1_Nrg + phtase <=> pHer3_1_Nrg_phtase
   rate = kf38 * pHer3_1_Nrg * phtase - kr38 * pHer3_1_Nrg_phtase
20. R44: pHer2_2 + phtase <=> pHer2_2_phtase
   rate = kf38 * pHer2_2 * phtase - kr38 * pHer2_2_phtase
21. R45: pHer3_2_Nrg_phtase => Her3_2_Nrg + phtase
   rate = kf45 * pHer3_2_Nrg_phtase
22. R46: pHer3_1_Nrg_phtase => Her3_1_Nrg + phtase
   rate = kf45 * pHer3_1_Nrg_phtase
23. R51: pHer2_2_phtase => Her2_2 + phtase
   rate = kf45 * pHer2_2_phtase
24. R52: pHer3_2_Nrg + Pi3k <=> pHer3_2_Nrg_Pi3k
   rate = kf52 * pHer3_2_Nrg * Pi3k - kr52 * pHer3_2_Nrg_Pi3k
25. R53: pHer3_1_Nrg + Pi3k <=> pHer3_1_Nrg_Pi3k
   rate = kf52 * pHer3_1_Nrg * Pi3k - kr52 * pHer3_1_Nrg_Pi3k
26. R54: pHer2_2 + Pi3k <=> pHer2_2_Pi3k
   rate = kf54 * pHer2_2 * Pi3k - kr54 * pHer2_2_Pi3k
27. R59: pHer3_2_Nrg_Pi3k + Pip2 <=> pHer3_2_Nrg_Pi3k_Pip2
   rate = kf59 * pHer3_2_Nrg_Pi3k * Pip2 - kr59 * pHer3_2_Nrg_Pi3k_Pip2
28. R60: pHer3_1_Nrg_Pi3k + Pip2 <=> pHer3_1_Nrg_Pi3k_Pip2
   rate = kf59 * pHer3_1_Nrg_Pi3k * Pip2 - kr59 * pHer3_1_Nrg_Pi3k_Pip2
29. R61: pHer2_2_Pi3k + Pip2 <=> pHer2_2_Pi3k_Pip2
   rate = kf61 * pHer2_2_Pi3k * Pip2 - kr61 * pHer2_2_Pi3k_Pip2
30. R66: pHer3_2_Nrg_Pi3k_Pip2 => pHer3_2_Nrg_Pi3k + Pip3
   rate = kf66 * pHer3_2_Nrg_Pi3k_Pip2
31. R67: pHer3_1_Nrg_Pi3k_Pip2 => pHer3_1_Nrg_Pi3k + Pip3
   rate = kf66 * pHer3_1_Nrg_Pi3k_Pip2
32. R68: pHer2_2_Pi3k_Pip2 => pHer2_2_Pi3k + Pip3
   rate = kf68 * pHer2_2_Pi3k_Pip2
33. R73: Pip3 + Pten <=> Pip3_Pten
   rate = kf73 * Pip3 * Pten - kr73 * Pip3_Pten
34. R74: Pip3_Pten => Pip2 + Pten
   rate = kf74 * Pip3_Pten
35. R75: Pip3 + Akt <=> Pip3_Akt
   rate = kf75 * Pip3 * Akt - kr75 * Pip3_Akt
36. R76: Pip3_Akt + Pdk1 <=> Pip3_Akt_Pdk1
   rate = kf76 * Pip3_Akt * Pdk1 - kr76 * Pip3_Akt_Pdk1
37. R77: Pip3_Akt_Pdk1 => Pip3_Pdk1 + pAkt
   rate = kf77 * Pip3_Akt_Pdk1
38. R78: Pip3_Pdk1 => Pip3 + Pdk1
   rate = kf78 * Pip3_Pdk1
39. R79: Pip3 + pAkt <=> Pip3_pAkt
   rate = kf75 * Pip3 * pAkt - kr75 * Pip3_pAkt
40. R80: Pip3_pAkt + Pdk1 <=> Pip3_pAkt_Pdk1
   rate = kf76 * Pip3_pAkt * Pdk1 - kr76 * Pip3_pAkt_Pdk1
41. R81: Pip3_pAkt_Pdk1 => Pip3_Pdk1 + ppAkt
   rate = kf81 * Pip3_pAkt_Pdk1
42. R82: ppAkt + PP2A <=> ppAkt_PP2A
   rate = kf82 * ppAkt * PP2A - kr82 * ppAkt_PP2A
43. R83: ppAkt_PP2A => pAkt + PP2A
   rate = kf83 * ppAkt_PP2A
44. R84: pAkt + PP2A <=> pAkt_PP2A
   rate = kf82 * pAkt * PP2A - kr82 * pAkt_PP2A
45. R85: pAkt_PP2A => Akt + PP2A
   rate = kf83 * pAkt_PP2A
46. R86: ppAkt + PP2Aoff <=> ppAkt_PP2Aoff
   rate = kf86 * ppAkt * PP2Aoff - kr86 * ppAkt_PP2Aoff
47. R87: ppAkt_PP2Aoff => ppAkt + PP2A
   rate = kf87 * ppAkt_PP2Aoff
48. R88: Her3_Nrg <=> iHer3_Nrg
   rate = kf88 * Her3_Nrg - kr88 * iHer3_Nrg
49. R89: pHer3_Nrg <=> ipHer3_Nrg
   rate = kf88 * pHer3_Nrg - kr88 * ipHer3_Nrg
50. R90: pHer2 <=> ipHer2
   rate = kf88 * pHer2 - kr88 * ipHer2
51. R93: Her3_2_Nrg <=> iHer3_2_Nrg
   rate = kf93 * Her3_2_Nrg - kr93 * iHer3_2_Nrg
52. R94: pHer3_2_Nrg <=> ipHer3_2_Nrg
   rate = kf93 * pHer3_2_Nrg - kr93 * ipHer3_2_Nrg
53. R95: pHer3_2_Nrg_phtase <=> ipHer3_2_Nrg_phtase
   rate = kf93 * pHer3_2_Nrg_phtase - kr93 * ipHer3_2_Nrg_phtase
54. R96: pHer3_2_Nrg_Pi3k <=> ipHer3_2_Nrg_Pi3k
   rate = kf93 * pHer3_2_Nrg_Pi3k - kr93 * ipHer3_2_Nrg_Pi3k
55. R97: pHer3_2_Nrg_Pi3k_Pip2 <=> ipHer3_2_Nrg_Pi3k_Pip2
   rate = kf93 * pHer3_2_Nrg_Pi3k_Pip2 - kr93 * ipHer3_2_Nrg_Pi3k_Pip2
56. R98: Her3_1_Nrg <=> iHer3_1_Nrg
   rate = kf98 * Her3_1_Nrg - kr98 * iHer3_1_Nrg
57. R99: pHer3_1_Nrg <=> ipHer3_1_Nrg
   rate = kf98 * pHer3_1_Nrg - kr98 * ipHer3_1_Nrg
58. R100: pHer3_1_Nrg_phtase <=> ipHer3_1_Nrg_phtase
   rate = kf98 * pHer3_1_Nrg_phtase - kr98 * ipHer3_1_Nrg_phtase
59. R101: pHer3_1_Nrg_Pi3k <=> ipHer3_1_Nrg_Pi3k
   rate = kf98 * pHer3_1_Nrg_Pi3k - kr98 * ipHer3_1_Nrg_Pi3k
60. R102: pHer3_1_Nrg_Pi3k_Pip2 <=> ipHer3_1_Nrg_Pi3k_Pip2
   rate = kf98 * pHer3_1_Nrg_Pi3k_Pip2 - kr98 * ipHer3_1_Nrg_Pi3k_Pip2
61. R103: pHer2_2 <=> ipHer2_2
   rate = kf93 * pHer2_2 - kr93 * ipHer2_2
62. R104: pHer2_2_phtase <=> ipHer2_2_phtase
   rate = kf93 * pHer2_2_phtase - kr93 * ipHer2_2_phtase
63. R105: pHer2_2_Pi3k <=> ipHer2_2_Pi3k
   rate = kf93 * pHer2_2_Pi3k - kr93 * ipHer2_2_Pi3k
64. R106: pHer2_2_Pi3k_Pip2 <=> ipHer2_2_Pi3k_Pip2
   rate = kf93 * pHer2_2_Pi3k_Pip2 - kr93 * ipHer2_2_Pi3k_Pip2
65. R127: iNrg + iHer3 <=> iHer3_Nrg
   rate = kf127 * iNrg * iHer3 - kr1 * iHer3_Nrg
66. R128: iNrg + iHer3_2 <=> iHer3_2_Nrg
   rate = kf127 * iNrg * iHer3_2 - kr1 * iHer3_2_Nrg
67. R133: iHer3_Nrg + iHer2 <=> iHer3_2_Nrg
   rate = kf7 * iHer3_Nrg * iHer2 - kr7 * iHer3_2_Nrg
68. R134: ipHer3_Nrg + ipHer2 <=> ipHer3_2_Nrg
   rate = kf7 * ipHer3_Nrg * ipHer2 - kr7 * ipHer3_2_Nrg
69. R135: ipHer3_Nrg + iHer2 => ipHer3_2_Nrg
   rate = kf7 * ipHer3_Nrg * iHer2
70. R136: iHer3_Nrg + iEgfr <=> iHer3_1_Nrg
   rate = kf10 * iHer3_Nrg * iEgfr - kr7 * iHer3_1_Nrg
71. R137: ipHer3_Nrg + iEgfr <=> ipHer3_1_Nrg
   rate = kf10 * ipHer3_Nrg * iEgfr - kr7 * ipHer3_1_Nrg
72. R138: ipHer2 + iHer2 => ipHer2_2
   rate = kf12 * ipHer2 * iHer2
73. R139: 2 ipHer2 <=> ipHer2_2
   rate = kf12 * ipHer2 * ipHer2 - kr12 * ipHer2_2
74. R151: iHer3 + iHer2 <=> iHer3_2
   rate = kf12 * iHer3 * iHer2 - kr12 * iHer3_2
75. R152: iHer3 + iEgfr <=> iHer3_1
   rate = kf12 * iHer3 * iEgfr - kr12 * iHer3_1
76. R153: iHer2 + iEgfr <=> iHer2_1
   rate = kf12 * iHer2 * iEgfr - kr12 * iHer2_1
77. R154: 2 iEgfr <=> iEgfr_Egfr
   rate = kf12 * iEgfr * iEgfr - kr12 * iEgfr_Egfr
78. R155: 2 iHer2 <=> iHer2_2
   rate = kf12 * iHer2 * iHer2 - kr12 * iHer2_2
79. R156: iHer3_2_Nrg => ipHer3_2_Nrg
   rate = kf30 * iHer3_2_Nrg
80. R157: iHer3_1_Nrg => ipHer3_1_Nrg
   rate = kf30 * iHer3_1_Nrg
81. R162: ipHer3_Nrg => iHer3 + iNrg
   rate = kr1 * ipHer3_Nrg
82. R164: ipHer3_2_Nrg + phtase <=> ipHer3_2_Nrg_phtase
   rate = kf38 * ipHer3_2_Nrg * phtase - kr38 * ipHer3_2_Nrg_phtase
83. R165: ipHer3_1_Nrg + phtase <=> ipHer3_1_Nrg_phtase
   rate = kf38 * ipHer3_1_Nrg * phtase - kr38 * ipHer3_1_Nrg_phtase
84. R166: ipHer2_2 + phtase <=> ipHer2_2_phtase
   rate = kf38 * ipHer2_2 * phtase - kr38 * ipHer2_2_phtase
85. R171: ipHer3_2_Nrg_phtase => iHer3_2_Nrg + phtase
   rate = kf45 * ipHer3_2_Nrg_phtase
86. R172: ipHer3_1_Nrg_phtase => iHer3_1_Nrg + phtase
   rate = kf45 * ipHer3_1_Nrg_phtase
87. R173: ipHer2_2_phtase => iHer2_2 + phtase
   rate = kf45 * ipHer2_2_phtase
88. R178: ipHer3_2_Nrg + Pi3k <=> ipHer3_2_Nrg_Pi3k
   rate = kf52 * ipHer3_2_Nrg * Pi3k - kr52 * ipHer3_2_Nrg_Pi3k
89. R179: ipHer3_1_Nrg + Pi3k <=> ipHer3_1_Nrg_Pi3k
   rate = kf52 * ipHer3_1_Nrg * Pi3k - kr52 * ipHer3_1_Nrg_Pi3k
90. R180: ipHer2_2 + Pi3k <=> ipHer2_2_Pi3k
   rate = kf54 * ipHer2_2 * Pi3k - kr54 * ipHer2_2_Pi3k
91. R185: iNrg => dNrg
   rate = kf185 * iNrg
92. R187: iHer3_Nrg => dHer3_Nrg
   rate = kf187 * iHer3_Nrg
93. R189: ipHer3_Nrg => dpHer3_Nrg
   rate = kf187 * ipHer3_Nrg
94. R191: ipHer2 => dpHer2
   rate = kf187 * ipHer2
95. R192: iHer3_2_Nrg => dHer3_2_Nrg
   rate = kf192 * iHer3_2_Nrg
96. R193: ipHer3_2_Nrg => dpHer3_2_Nrg
   rate = kf192 * ipHer3_2_Nrg
97. R194: ipHer3_2_Nrg_phtase => dpHer3_2_Nrg_phtase
   rate = kf192 * ipHer3_2_Nrg_phtase
98. R195: ipHer3_2_Nrg_Pi3k => dpHer3_2_Nrg_Pi3k
   rate = kf192 * ipHer3_2_Nrg_Pi3k
99. R196: ipHer3_2_Nrg_Pi3k_Pip2 => dpHer3_2_Nrg_Pi3k_Pip2
   rate = kf192 * ipHer3_2_Nrg_Pi3k_Pip2
100. R197: ipHer2_2 => dpHer2_2
   rate = kf192 * ipHer2_2
101. R198: ipHer2_2_phtase => dpHer2_2_phtase
   rate = kf192 * ipHer2_2_phtase
102. R199: ipHer2_2_Pi3k => dpHer2_2_Pi3k
   rate = kf192 * ipHer2_2_Pi3k
103. R200: ipHer2_2_Pi3k_Pip2 => dpHer2_2_Pi3k_Pip2
   rate = kf192 * ipHer2_2_Pi3k_Pip2
104. R201: iHer3_1_Nrg => dHer3_1_Nrg
   rate = kf201 * iHer3_1_Nrg
105. R202: ipHer3_1_Nrg => dpHer3_1_Nrg
   rate = kf201 * ipHer3_1_Nrg
106. R203: ipHer3_1_Nrg_phtase => dpHer3_1_Nrg_phtase
   rate = kf201 * ipHer3_1_Nrg_phtase
107. R204: ipHer3_1_Nrg_Pi3k => dpHer3_1_Nrg_Pi3k
   rate = kf201 * ipHer3_1_Nrg_Pi3k
108. R205: ipHer3_1_Nrg_Pi3k_Pip2 => dpHer3_1_Nrg_Pi3k_Pip2
   rate = kf201 * ipHer3_1_Nrg_Pi3k_Pip2
109. R206: 2 Her3 <=> Her3_3
   rate = kf12 * Her3 * Her3 - kr12 * Her3_3
110. R207: Her3_3 + Nrg <=> Her3_3_Nrg
   rate = kf1 * Nrg * Her3_3 - kr1 * Her3_3_Nrg
111. R208: Her3_Nrg + Her3 <=> Her3_3_Nrg
   rate = kf7 * Her3_Nrg * Her3 - kr7 * Her3_3_Nrg
112. R209: Her3_3_Nrg => pHer3_3_Nrg
   rate = kf30_weak * Her3_3_Nrg
113. R210: pHer3_3_Nrg + phtase <=> pHer3_3_Nrg_phtase
   rate = kf38 * pHer3_3_Nrg * phtase - kr38 * pHer3_3_Nrg_phtase
114. R211: pHer3_3_Nrg_phtase => Her3_3_Nrg + phtase
   rate = kf45 * pHer3_3_Nrg_phtase
115. R212: pHer3_3_Nrg + Pi3k <=> pHer3_3_Nrg_Pi3k
   rate = kf52 * pHer3_3_Nrg * Pi3k - kr52 * pHer3_3_Nrg_Pi3k
116. R213: pHer3_3_Nrg_Pi3k + Pip2 <=> pHer3_3_Nrg_Pi3k_Pip2
   rate = kf59 * pHer3_3_Nrg_Pi3k * Pip2 - kr59 * pHer3_3_Nrg_Pi3k_Pip2
117. R214: pHer3_3_Nrg_Pi3k_Pip2 => pHer3_3_Nrg_Pi3k + Pip3
   rate = kf66 * pHer3_3_Nrg_Pi3k_Pip2
118. R215: pHer3_Nrg + Her3 <=> pHer3_3_Nrg
   rate = kf10_weak * pHer3_Nrg * Her3 - kr7 * pHer3_3_Nrg
119. R216: Her3_3_Nrg <=> iHer3_3_Nrg
   rate = kf93 * Her3_3_Nrg - kr93 * iHer3_3_Nrg
120. R217: pHer3_3_Nrg <=> ipHer3_3_Nrg
   rate = kf93 * pHer3_3_Nrg - kr93 * ipHer3_3_Nrg
121. R218: pHer3_3_Nrg_phtase <=> ipHer3_3_Nrg_phtase
   rate = kf93 * pHer3_3_Nrg_phtase - kr93 * ipHer3_3_Nrg_phtase
122. R219: pHer3_3_Nrg_Pi3k <=> ipHer3_3_Nrg_Pi3k
   rate = kf93 * pHer3_3_Nrg_Pi3k - kr93 * ipHer3_3_Nrg_Pi3k
123. R220: pHer3_3_Nrg_Pi3k_Pip2 <=> ipHer3_3_Nrg_Pi3k_Pip2
   rate = kf93 * pHer3_3_Nrg_Pi3k_Pip2 - kr93 * ipHer3_3_Nrg_Pi3k_Pip2
124. R221: iHer3_3_Nrg => dHer3_3_Nrg
   rate = kf192 * iHer3_3_Nrg
125. R222: ipHer3_3_Nrg => dpHer3_3_Nrg
   rate = kf192 * ipHer3_3_Nrg
126. R223: ipHer3_3_Nrg_phtase => dpHer3_3_Nrg_phtase
   rate = kf192 * ipHer3_3_Nrg_phtase
127. R224: ipHer3_3_Nrg_Pi3k => dpHer3_3_Nrg_Pi3k
   rate = kf192 * ipHer3_3_Nrg_Pi3k
128. R225: ipHer3_3_Nrg_Pi3k_Pip2 => dpHer3_3_Nrg_Pi3k_Pip2
   rate = kf192 * ipHer3_3_Nrg_Pi3k_Pip2
129. R226: Egfr + lap <=> lap_Egfr
   rate = kflap1 * lap * Egfr - krlap1 * lap_Egfr
130. R227: Her2 + lap <=> lap_Her2
   rate = kflap2 * lap * Her2 - krlap2 * lap_Her2
131. R228: Her1_1 + lap <=> lap_Egfr_Egfr
   rate = kflap3 * lap * Her1_1 - krlap1 * lap_Egfr_Egfr
132. R229: Her1_2 + lap <=> lap_Egfr_Her2
   rate = kflap3 * lap * Her1_2 - krlap1 * lap_Egfr_Her2
133. R230: Her3_1 + lap <=> lap_Egfr_Her3
   rate = kflap1 * lap * Her3_1 - krlap1 * lap_Egfr_Her3
134. R231: Her2_2 + lap <=> lap_Her2_2
   rate = kflap4 * lap * Her2_2 - krlap2 * lap_Her2_2
135. R232: Her3_2 + lap <=> lap_Her2_3
   rate = kflap2 * lap * Her3_2 - krlap2 * lap_Her2_3
136. R233: lap + lap_Egfr_Egfr <=> lap_lap_Egfr_Egfr
   rate = kflap1 * lap * lap_Egfr_Egfr - krlap1 * lap_lap_Egfr_Egfr
137. R234: lap_Egfr_Her2 + lap <=> lap_lap_Egfr_Her2
   rate = kflap1 * lap * lap_Egfr_Her2 - krlap1 * lap_lap_Egfr_Her2
138. R235: lap + lap_Her2_2 <=> lap_lap_Her2_Her2
   rate = kflap2 * lap * lap_Her2_2 - krlap2 * lap_lap_Her2_Her2
139. R236: Her3_2_Nrg + lap <=> lap_Nrg_Her2_3
   rate = kflap2 * lap * Her3_2_Nrg - krlap2 * lap_Nrg_Her2_3
140. R237: Her3_1_Nrg + lap <=> lap_Nrg_Her3_1
   rate = kflap1 * lap * Her3_1_Nrg - krlap1 * lap_Nrg_Her3_1
141. R238: lap_Egfr + Egfr <=> lap_Egfr_Egfr
   rate = kf12 * lap_Egfr * Egfr - kr12 * lap_Egfr_Egfr
142. R239: Her2 + lap_Egfr <=> lap_Egfr_Her2
   rate = kf12 * lap_Egfr * Her2 - kr12 * lap_Egfr_Her2
143. R240: Her3 + lap_Egfr <=> lap_Egfr_Her3
   rate = kf12 * lap_Egfr * Her3 - kr12 * lap_Egfr_Her3
144. R241: Egfr + lap_Her2 <=> lap_Egfr_Her2
   rate = kf12 * lap_Her2 * Egfr - kr12 * lap_Egfr_Her2
145. R242: Her3 + lap_Her2 <=> lap_Her2_3
   rate = kf12 * lap_Her2 * Her3 - kr12 * lap_Her2_3
146. R243: 2 lap_Egfr <=> lap_lap_Egfr_Egfr
   rate = kf12 * lap_Egfr * lap_Egfr - kr12 * lap_lap_Egfr_Egfr
147. R244: lap_Egfr + lap_Her2 <=> lap_lap_Egfr_Her2
   rate = kf12 * lap_Egfr * lap_Her2 - kr12 * lap_lap_Egfr_Her2
148. R245: 2 lap_Her2 <=> lap_lap_Her2_Her2
   rate = kf12 * lap_Her2 * lap_Her2 - kr12 * lap_lap_Her2_Her2
149. R246: lap_Her2 + Her3_Nrg <=> lap_Nrg_Her2_3
   rate = kf7 * lap_Her2 * Her3_Nrg - kr7 * lap_Nrg_Her2_3
150. R247: lap_Egfr + Her3_Nrg <=> lap_Nrg_Her3_1
   rate = kf10 * lap_Egfr * Her3_Nrg - kr7 * lap_Nrg_Her3_1
151. R248: Nrg + lap_Her2_3 <=> lap_Nrg_Her2_3
   rate = kf2 * lap_Her2_3 * Nrg - kr1 * lap_Nrg_Her2_3

Parameters
kf1 = 5e-11 6.022e+23*mole^-1 second^-1; kr1 = 0.001 second^-1; kf2 = 5e-11 6.022e+23*mole^-1 second^-1; kr2 = 0.001 second^-1; kf7 = 3e-06 6.022e+23*mole^-1 second^-1; kr7 = 0.001 second^-1; kf10 = 3e-08 6.022e+23*mole^-1 second^-1; kf12 = 4.2e-09 6.022e+23*mole^-1 second^-1; kr12 = 0.001 second^-1; kf30 = 1 second^-1; kf38 = 5e-06 6.022e+23*mole^-1 second^-1; kr38 = 0.1 second^-1
kf45 = 1 second^-1; kf52 = 3e-06 6.022e+23*mole^-1 second^-1; kr52 = 0.1 second^-1; kf54 = 7.5e-07 6.022e+23*mole^-1 second^-1; kr54 = 0.1 second^-1; kf59 = 5e-06 6.022e+23*mole^-1 second^-1; kr59 = 0.1 second^-1; kf61 = 5e-07 6.022e+23*mole^-1 second^-1; kr61 = 0.1 second^-1; kf66 = 0.2 second^-1; kf68 = 0.013 second^-1; kf73 = 5e-06 6.022e+23*mole^-1 second^-1
kr73 = 0.1 second^-1; kf74 = 0.1 second^-1; kf75 = 0.00026 6.022e+23*mole^-1 second^-1; kr75 = 0.1 second^-1; kf76 = 6.7e-05 6.022e+23*mole^-1 second^-1; kr76 = 0.1 second^-1; kf77 = 1 second^-1; kf78 = 0.2 second^-1; kf81 = 1 second^-1; kf82 = 1.7e-06 6.022e+23*mole^-1 second^-1; kr82 = 0.1 second^-1; kf83 = 1.5 second^-1
kf86 = 8.3e-09 6.022e+23*mole^-1 second^-1; kr86 = 0.5 second^-1; kf87 = 0.1 second^-1; kf88 = 0.1 second^-1; kr88 = 0.005 second^-1; kf93 = 0.005 second^-1; kr93 = 0.005 second^-1; kf98 = 0.005 second^-1; kr98 = 0.005 second^-1; kf127 = 0.038 6.022e+23*mole^-1 second^-1; kf185 = 0.002 second^-1; kf187 = 0.002 second^-1
kf192 = 0.002 second^-1; kf201 = 0.002 second^-1; kf30_weak = 0.001 second^-1; kf10_weak = 3e-11 6.022e+23*mole^-1 second^-1; kflap1 = 6.4e-12 6.022e+23*mole^-1 second^-1; krlap1 = 3.83e-05 second^-1; kflap2 = 1.5e-12 6.022e+23*mole^-1 second^-1; krlap2 = 3.83e-05 second^-1; kflap3 = 1.28e-11 6.022e+23*mole^-1 second^-1; kflap4 = 3e-12 6.022e+23*mole^-1 second^-1